3-Oxo-2-methylpropanoate (cpd00287) in ModelSEED biochemistry

formula C4H5O3, charge -1, mass 101.0; SMILES CC(C=O)C(=O)[O-]; InChIKey VOKUMXABRRXHAR-UHFFFAOYSA-M

Synonyms: 2-Methyl-3-oxopropanoate; 2-methyl-3-oxopropanoate; CH3-malonate-semialdehyde; CPD-12179; Methylmalonate semialdehyde; methylmalonate semialdehyde; methylmalonate-semialdehyde

KEGG C00349; MetaCyc CPD-12179; ChEBI 57700; BiGG 2mop, mmtsa

Formed in:
- L-Valine => 3-Oxo-2-methylpropanoate (rxn01047)
- NAD + 3-Hydroxyisobutyrate <=> NADH + H+ + 3-Oxo-2-methylpropanoate (rxn01480, EC 1.1.1.31)
- 2-Oxoglutarate + D-3-Amino-isobutanoate <=> L-Glutamate + 3-Oxo-2-methylpropanoate (rxn01481, EC 2.6.1.40)
- Pyruvate + D-3-Amino-isobutanoate <=> L-Alanine + 3-Oxo-2-methylpropanoate (rxn01482, EC 2.6.1.40)
- 2-Oxoglutarate + L-3-Amino-isobutyrate <=> L-Glutamate + 3-Oxo-2-methylpropanoate (rxn02926, EC 2.6.1.22)
- H2O + cis,cis-2,4-Dihydroxy-5-methyl-6-oxo-2,4-hexadienoate => Pyruvate + H+ + 3-Oxo-2-methylpropanoate (rxn25171)
- 3-Oxo-2-methylpropanoate [inside] <=> 3-Oxo-2-methylpropanoate [outside] (rxn33511)
- H2O + 4-hydroxy-2-keto-5-methyl-6-oxo-3-hexenoate => Pyruvate + H+ + 3-Oxo-2-methylpropanoate (rxn41136, EC 3.7.1.-)
Consumed in:
- NAD + CoA + 3-Oxo-2-methylpropanoate <=> NADH + CO2 + Propionyl-CoA (rxn00671, EC 1.2.1.27)
- NAD + CoA + 3-Oxo-2-methylpropanoate <=> NADH + H+ + L-methylmalonyl-CoA (rxn02424, EC 1.2.1.18)
- H2O + NAD + 3-Oxo-2-methylpropanoate => NADH + 2 H+ + Methylmalonate (rxn02729, EC 1.2.1.3)
- H2O + O2 + 3-Oxo-2-methylpropanoate => 3 H+ + O2- + Methylmalonate (rxn02730, EC 1.2.3.1)
- 3-Oxo-2-methylpropanoate => Methylmalonate (rxn02731)
- L-Alanine + 3-Oxo-2-methylpropanoate <=> Pyruvate + L-3-Amino-isobutyrate (rxn02925, EC 2.6.1.18)
- H2O + O2 + 3-Oxo-2-methylpropanoate => H2O2 + H+ + Methylmalonate (rxn11475, EC 1.2.3.1)
- H2O + NAD + CoA + 3-Oxo-2-methylpropanoate <=> NADH + H+ + Propionyl-CoA + H2CO3 (rxn17200, EC 1.2.1.27)